Type: protein
Organism: Homo sapiens

Targets:
[this protein] up-regulates the activity of ABL1 by phosphorylation. PMID 35569509
[this protein] up-regulates the activity of CTNNB1 by phosphorylation. PMID 21423209

Regulator: MST1R
Identifier: Q04912
Protein name: Macrophage-stimulating protein receptor